GMP biosynthesis in Phocaeicola vulgatus (strain ATCC 8482 / DSM 1447 / JCM 5826 / CCUG 4940 / NBRC 14291 / NCTC 11154) (Bacteroides vulgatus)

Class: Purine metabolism

Sub-pathway: GMP from XMP (L-Gln route)
Step 1 of 1: GMP synthase [glutamine-hydrolyzing], gene guaA (BVU_3587), UniProt A6L686, EC 6.3.5.2
  XMP + L-glutamine + ATP + H2O = GMP + L-glutamate + AMP + diphosphate + 2 H(+) [RHEA:11680]
  Function: Catalyzes the synthesis of GMP from XMP.
  Evidence for the pathway: by sequence model
